Fluorouracil (part 7 of 8)
Homo sapiens, Comparative Toxicogenomics Database, MeSH D005472

- HIF1A inhibits the reaction [Fluorouracil results in increased apoptotic process], in Lung, Cell Line, Tumor (PMID 17219956)
- HTRA1 protein promotes the reaction [Fluorouracil results in increased apoptotic process], in Caco-2 Cells (PMID 36861143)
- IDN 1529 inhibits the reaction [Fluorouracil results in increased apoptotic process], in Tongue, Epithelial Cells, Cell Line, Tumor (PMID 10745178)
- IDN 1529 inhibits the reaction [Fluorouracil results in increased apoptotic process], in Mouth, Epithelial Cells, Tumor Cells, Cultured (PMID 10745178)
- IDN 1529 inhibits the reaction [Fluorouracil results in increased apoptotic process], in Mouth, Cell Line, Transformed (PMID 10745178)
- IDN 1529 inhibits the reaction [Fluorouracil results in increased apoptotic process], in Mouth, Epithelial Cells (PMID 10745178)
- IER3 mutant form inhibits the reaction [gastrin 17 promotes the reaction [[Fluorouracil co-treated with CCKBR protein] results in increased apoptotic process]], in Colon, Cell Line, Tumor (PMID 17704804)
- IER3 protein promotes the reaction [Fluorouracil results in increased apoptotic process], in Colon, Cell Line, Tumor (PMID 17704804)
- IFNA1 promotes the reaction [Fluorouracil results in increased apoptotic process], in Hep G2 Cells (PMID 21474236)
- [Irinotecan co-treated with Fluorouracil] results in increased apoptotic process, in HT29 Cells (PMID 15886469, 16491956)
- [Irinotecan co-treated with Fluorouracil] results in increased apoptotic process, in Colon, Cell Line, Tumor (PMID 16491956)
- isoleucyl-glutamyl-threonyl-aspartic acid fluoromethyl ketone inhibits the reaction [Fluorouracil results in increased apoptotic process], in Hep G2 Cells (PMID 14607657)
- isoleucyl-glutamyl-threonyl-aspartic acid fluoromethyl ketone inhibits the reaction [Fluorouracil results in increased apoptotic process], in Colon, Cell Line, Tumor (PMID 19816940)
- Lovastatin promotes the reaction [Fluorouracil results in increased apoptotic process], in HT29 Cells (PMID 10473109)
- Mevalonic Acid inhibits the reaction [Lovastatin promotes the reaction [Fluorouracil results in increased apoptotic process]], in HT29 Cells (PMID 10473109)
- MLH1 affects the reaction [Fluorouracil results in increased apoptotic process], in Colon, Cell Line, Tumor (PMID 17914563)
- Nicotine inhibits the reaction [Fluorouracil results in increased apoptotic process], in Caco-2 Cells (PMID 24095863)
- Nicotine inhibits the reaction [Fluorouracil results in increased apoptotic process], in Colon, Cell Line (PMID 24095863)
- [PTEN co-treated with Fluorouracil] results in increased apoptotic process, in Colon, Cell Line, Tumor (PMID 15534929)
- pyrrolidine dithiocarbamic acid promotes the reaction [Fluorouracil results in increased apoptotic process], in Colon, Cell Line, Tumor (PMID 10611156)
- Resveratrol affects the reaction [Fluorouracil results in increased apoptotic process], in HCT116 Cells (PMID 18497562)
- Resveratrol promotes the reaction [Fluorouracil results in increased apoptotic process], in HCT116 Cells (PMID 26310874)
- [[Resveratrol results in increased response to xenobiotic stimulus] which results in increased susceptibility to Fluorouracil] which results in increased apoptotic process, in HCT116 Cells (PMID 26310874)
- Rosiglitazone promotes the reaction [Fluorouracil results in increased apoptotic process], in HT29 Cells (PMID 17461445)
- Sirolimus promotes the reaction [Fluorouracil results in increased apoptotic process], in Colon, Cell Line, Tumor (PMID 18075305)
- Sirolimus promotes the reaction [Fluorouracil results in increased apoptotic process], in Stomach, Cell Line, Tumor (PMID 19764996)
- Sirolimus promotes the reaction [Fluorouracil results in increased apoptotic process], in Breast (PMID 20682991)
- SM-1 compound promotes the reaction [Fluorouracil results in increased apoptotic process], in HCT116 Cells (PMID 28599477)
- SM-1 compound promotes the reaction [Fluorouracil results in increased apoptotic process], in Colon, Cell Line, Tumor (PMID 28599477)
- SOD2 promotes the reaction [Fluorouracil results in increased apoptotic process], in Colon, Cell Line, Tumor (PMID 17632733)
- Tacrolimus promotes the reaction [Fluorouracil results in increased apoptotic process], in Liver, Cell Line, Tumor (PMID 15908328)
- temsirolimus promotes the reaction [Fluorouracil results in increased apoptotic process], in Stomach, Cell Line, Tumor (PMID 19764996)
- TNF promotes the reaction [Fluorouracil results in increased apoptotic process], in Colon, Cell Line, Tumor (PMID 9379509)
- TNFSF10 promotes the reaction [Fluorouracil results in increased apoptotic process], in Kidney, Cell Line, Tumor (PMID 11750847)
- TNFSF10 promotes the reaction [Fluorouracil results in increased apoptotic process], in Kidney, Tumor Cells, Cultured (PMID 11750847)
- TP53 affects the reaction [[Cisplatin co-treated with Fluorouracil] results in increased apoptotic process], in Stomach, Cell Line, Tumor (PMID 16077963)
- TP53 affects the reaction [Fluorouracil promotes the reaction [Poly I-C results in increased apoptotic process]], in HCT116 Cells (PMID 20367642)
- TP53 affects the reaction [Resveratrol affects the reaction [Fluorouracil results in increased apoptotic process]], in HCT116 Cells (PMID 18497562)
- TP53 mutant form inhibits the reaction [Fluorouracil results in increased apoptotic process], in Stomach, Cell Line, Tumor (PMID 14646558)
- TP53 promotes the reaction [Fluorouracil results in increased apoptotic process], in Pancreas, Cell Line, Tumor (PMID 15534911)
- [Tretinoin co-treated with Fluorouracil] results in increased apoptotic process, in Colon, Cell Line, Tumor (PMID 18304466)
- Vorinostat promotes the reaction [Fluorouracil results in increased apoptotic process], in Myeloid Cells, Cell Line, Tumor (PMID 16377638)
- Vorinostat promotes the reaction [[Irinotecan co-treated with Fluorouracil] results in increased apoptotic process], in Hepatocytes, Cell Line, Tumor (PMID 15754201)
- Fluorouracil results in decreased ATP biosynthetic process, in Stem Cells (PMID 30518710)
- Fluorouracil affects ATP metabolic process, in Hep G2 Cells (PMID 32949729)
- Fluorouracil affects ATP metabolic process, in Induced Pluripotent Stem Cells (PMID 32949729)
- Fluorouracil affects ATP metabolic process, in Neural Stem Cells (PMID 32949729)
- Fluorouracil affects ATP metabolic process, in Liver, Cell Line, Tumor (PMID 32535746)
- [Fluorouracil affects ATP metabolic process] which results in decreased abundance of Adenosine Triphosphate, in Hep G2 Cells (PMID 32949729)
- [Fluorouracil affects ATP metabolic process] which results in decreased abundance of Adenosine Triphosphate, in Induced Pluripotent Stem Cells (PMID 32949729)
- [Fluorouracil affects ATP metabolic process] which results in decreased abundance of Adenosine Triphosphate, in Neural Stem Cells (PMID 32949729)
- [Fluorouracil affects ATP metabolic process] which results in decreased abundance of Adenosine Triphosphate, in Liver, Cell Line, Tumor (PMID 32535746)
- Fluorouracil results in increased autophagy, in Colon, Cell Line, Tumor (PMID 19816940)
- Fluorouracil results in increased autophagy, in HT29 Cells (PMID 19116755)
- Fluorouracil promotes the reaction [IFNA1 results in increased calcium-mediated signaling], in Hep G2 Cells (PMID 21474236)
- Fluorouracil results in decreased cell-cell junction, in HCT116 Cells (PMID 26310874)
- [Cadmium co-treated with Fluorouracil] affects cell cycle, in MCF-7 Cells (PMID 23941782)
- Celecoxib inhibits the reaction [Fluorouracil results in decreased cell cycle], in Colon, Cell Line, Tumor (PMID 17461495)
- Celecoxib inhibits the reaction [Fluorouracil results in decreased cell cycle], in HT29 Cells (PMID 17461495)
- [Fish Oils co-treated with Fluorouracil] results in decreased cell cycle, in Caco-2 Cells (PMID 14673605)
- Fluorouracil affects cell cycle, in Tongue, Epithelial Cells, Cell Line, Tumor (PMID 10745178)
- Fluorouracil affects cell cycle, in Mouth, Epithelial Cells, Tumor Cells, Cultured (PMID 10745178)
- Fluorouracil affects cell cycle, in Mouth, Epithelial Cells (PMID 10745178)
- Fluorouracil affects cell cycle, in Mouth, Cell Line, Transformed (PMID 10745178)
- Fluorouracil analog results in decreased cell cycle, in Breast (PMID 8917373)
- [Fluorouracil co-treated with Irinotecan] results in decreased cell cycle, in Hepatocytes, Cell Line, Tumor (PMID 15754201)
- Fluorouracil promotes the reaction [CDKN2A results in decreased cell cycle], in Pancreas, Cell Line, Tumor (PMID 12935400)
- Fluorouracil promotes the reaction [IFNA1 results in decreased cell cycle], in Hep G2 Cells (PMID 21474236)
- Fluorouracil results in decreased cell cycle, in HT29 Cells (PMID 15043163, 17461495, 9192825)
- Fluorouracil results in decreased cell cycle, in Colon, Cell Line, Tumor (PMID 17461495, 18075305, 19115314)
- Fluorouracil results in decreased cell cycle, in Bone Marrow, Cell Line, Tumor (PMID 7579353)
- Fluorouracil results in decreased cell cycle, in Esophagus, Cell Line, Tumor (PMID 9930367)
- Fluorouracil results in decreased cell cycle, in KB Cells (PMID 12792779)
- Fluorouracil results in decreased cell cycle, in Liver, Cell Line, Tumor (PMID 15908328)
- Fluorouracil results in decreased cell cycle, in Larynx, Cell Line, Tumor (PMID 17207318)
- Fluorouracil results in decreased cell cycle, in HCT116 Cells (PMID 18497562)
- Fluorouracil results in decreased cell cycle, in Hep G2 Cells (PMID 20632440, 21474236)
- Fluorouracil results in decreased cell cycle, in Caco-2 Cells (PMID 14673605)
- Fluorouracil results in decreased cell cycle, in Hepatocytes, Cell Line, Tumor (PMID 20632440)
- IFNA1 promotes the reaction [Fluorouracil results in decreased cell cycle], in Hep G2 Cells (PMID 21474236)
- [Plant Extracts co-treated with Fluorouracil] results in decreased cell cycle, in Hep G2 Cells (PMID 18834353)
- [Plant Extracts co-treated with Fluorouracil] results in decreased cell cycle, in T-Lymphocytes (PMID 18834353)
- Resveratrol affects the reaction [Fluorouracil results in decreased cell cycle], in HCT116 Cells (PMID 18497562)
- Sirolimus promotes the reaction [Fluorouracil results in decreased cell cycle], in Colon, Cell Line, Tumor (PMID 18075305)
- [temsirolimus co-treated with Fluorouracil] results in decreased cell cycle, in Mammary Glands, Human, Cell Line, Tumor (PMID 19706800)
- TP53 affects the reaction [Resveratrol affects the reaction [Fluorouracil results in decreased cell cycle]], in HCT116 Cells (PMID 18497562)
- 4-acetylantroquinonol B promotes the reaction [Fluorouracil results in increased cell death], in Colon, Cell Line, Tumor (PMID 26235807)
- FGF7 inhibits the reaction [Fluorouracil results in increased cell death], in Breast, Cell Line, Tumor (PMID 18575591)
- FGFR2 affects the reaction [FGF7 inhibits the reaction [Fluorouracil results in increased cell death]], in Breast, Cell Line, Tumor (PMID 18575591)
- Fluorouracil results in increased cell death, in Liver, Cell Line, Tumor (PMID 17399942)
- Fluorouracil results in increased cell death, in Maxillary Sinus, Cell Line, Tumor (PMID 10337531)
- Fluorouracil results in increased cell death, in Breast, Cell Line, Tumor (PMID 18575591)
- Fluorouracil results in increased cell death, in Mouth, Cell Line, Tumor (PMID 18383853)
- Fluorouracil results in increased cell death, in Hep G2 Cells (PMID 18383853)
- Fluorouracil results in increased cell death, in Colon, Cell Line, Tumor (PMID 26235807)
- Fluorouracil results in increased cell death, in Thorax, Cell Line, Tumor (PMID 24518598)
- Fluorouracil results in increased cell death, in Lung, Cell Line, Tumor (PMID 24518598, 30871965)
- Fluorouracil results in increased cell death, in Cell Line, Tumor (PMID 25333773)
- Fluorouracil results in increased cell death, in Breast, Epithelial Cells, Cell Line (PMID 25333773)
- Fluorouracil results in increased cell death, in Prostate, Epithelial Cells, Cell Line (PMID 25333773)
- Fluorouracil results in increased cell death, in Blood, Cell Line, Tumor (PMID 27099147)
- Fluorouracil results in increased cell death, in Embryonic Stem Cells (PMID 24737281)
- Fluorouracil results in increased cell death, in A549 Cells (PMID 30871965)
- Fluorouracil results in increased cell death, in Lung, Cell Line (PMID 30871965)
- Fluorouracil results in increased cell death, in Hepatocytes, Cell Line (PMID 30871965)
- Fluorouracil results in increased cell death, in Stomach, Cell Line (PMID 30871965)
- Fluorouracil results in increased cell death, in Colon, Organoids (PMID 34151400)
- Fluorouracil results in increased cell death, in Intestine, Small, Organoids (PMID 34151400)
- LCS101 inhibits the reaction [Fluorouracil results in increased cell death], in Breast, Epithelial Cells, Cell Line (PMID 25333773)
- LCS101 inhibits the reaction [Fluorouracil results in increased cell death], in Prostate, Epithelial Cells, Cell Line (PMID 25333773)
- LCS101 promotes the reaction [Fluorouracil results in increased cell death], in Cell Line, Tumor (PMID 25333773)
- Fluorouracil affects cell differentiation, in Embryo, Mammalian, Stem Cells (PMID 31711903)
- Fluorouracil results in decreased cell growth, in Colon, Cell Line, Tumor (PMID 29879413)
- Fluorouracil results in decreased cell growth, in HT29 Cells (PMID 29879413)
- Fluorouracil promotes the reaction [Resveratrol results in decreased cell migration], in HCT116 Cells (PMID 26310874)
- Fluorouracil results in decreased cell migration, in HCT116 Cells (PMID 26310874)
- Resveratrol promotes the reaction [Fluorouracil results in decreased cell migration], in HCT116 Cells (PMID 26310874)
- [[Resveratrol results in increased response to xenobiotic stimulus] which results in increased susceptibility to Fluorouracil] which results in decreased cell migration, in HCT116 Cells (PMID 26310874)
- 3-methyladenine promotes the reaction [Fluorouracil results in decreased cell population proliferation], in Colon, Cell Line, Tumor (PMID 19816940)
- 3-methylquercetin promotes the reaction [Fluorouracil results in decreased cell population proliferation], in Stomach, Cell Line, Tumor (PMID 22992727)
- 4-(4-cyclohexyl-2-methyloxazol-5-yl)-2-fluorobenzenesulfonamide promotes the reaction [Fluorouracil results in decreased cell population proliferation], in Urinary Bladder, Cell Line, Tumor (PMID 12442003)
- [alpha-Tocopherol co-treated with Fluorouracil] results in decreased cell population proliferation, in Pancreas, Cell Line, Tumor (PMID 20562578)
- Apigenin promotes the reaction [Fluorouracil results in decreased cell population proliferation], in Breast, Cell Line, Tumor (PMID 19885610)
- BIRC5 affects the reaction [Fluorouracil results in decreased cell population proliferation], in Colon, Cell Line, Tumor (PMID 19618606)
- BIRC5 mutant form promotes the reaction [Fluorouracil results in decreased cell population proliferation], in Breast, Cell Line, Tumor (PMID 16546719)
- Bungarotoxins inhibits the reaction [Nicotine inhibits the reaction [Fluorouracil results in decreased cell population proliferation]], in Caco-2 Cells (PMID 24095863)
- Bungarotoxins inhibits the reaction [Nicotine inhibits the reaction [Fluorouracil results in decreased cell population proliferation]], in Colon, Cell Line (PMID 24095863)
- CD40 affects the reaction [Fluorouracil results in decreased cell population proliferation], in Stomach, Cell Line, Tumor (PMID 20188757)
- chan-yu-bao-yuan-tang promotes the reaction [Fluorouracil results in decreased cell population proliferation], in HeLa Cells (PMID 21461573)
- chan-yu-bao-yuan-tang promotes the reaction [Fluorouracil results in decreased cell population proliferation], in Lung, A549 Cells (PMID 21461573)
- Chloroquine promotes the reaction [Fluorouracil results in decreased cell population proliferation], in Stomach, Stem Cells (PMID 29917191)
- Cisplatin promotes the reaction [Fluorouracil results in decreased cell population proliferation], in Stomach, Tumor Cells, Cultured (PMID 12884094)
- [Dexamethasone co-treated with Fluorouracil] affects cell population proliferation, in Retinal Pigment Epithelium, Cell Line (PMID 11831116)
- epigallocatechin gallate promotes the reaction [Fluorouracil results in decreased cell population proliferation], in Colon, Cell Line, Tumor (PMID 23954321)
- FGF7 inhibits the reaction [Fluorouracil results in decreased cell population proliferation], in Breast, Cell Line, Tumor (PMID 18575591)
- FGFR2 affects the reaction [FGF7 inhibits the reaction [Fluorouracil results in decreased cell population proliferation]], in Breast, Cell Line, Tumor (PMID 18575591)
- [Fish Oils co-treated with Fluorouracil] results in decreased cell population proliferation, in Caco-2 Cells (PMID 14673605)
- Fluorouracil analog results in decreased cell population proliferation, in Breast (PMID 8917373)
- [Fluorouracil co-treated with Aspirin] results in decreased cell population proliferation, in HT29 Cells (PMID 15986848)
- [Fluorouracil co-treated with Irinotecan co-treated with Vorinostat] results in decreased cell population proliferation, in Hepatocytes, Cell Line, Tumor (PMID 15754201)
- [Fluorouracil co-treated with Irinotecan] results in decreased cell population proliferation, in Hepatocytes, Cell Line, Tumor (PMID 15754201)
- [Fluorouracil co-treated with SU 9516] results in decreased cell population proliferation, in Stomach, Cell Line, Tumor (PMID 19764996)
- Fluorouracil promotes the reaction [4-(4-cyclohexyl-2-methyloxazol-5-yl)-2-fluorobenzenesulfonamide results in decreased cell population proliferation], in Urinary Bladder, Cell Line, Tumor (PMID 12442003)
- Fluorouracil promotes the reaction [chan-yu-bao-yuan-tang results in decreased cell population proliferation], in HeLa Cells (PMID 21461573)
- Fluorouracil promotes the reaction [chan-yu-bao-yuan-tang results in decreased cell population proliferation], in Lung, A549 Cells (PMID 21461573)
- Fluorouracil promotes the reaction [Chloroquine results in decreased cell population proliferation], in Stomach, Stem Cells (PMID 29917191)
- Fluorouracil promotes the reaction [epigallocatechin gallate results in decreased cell population proliferation], in Colon, Cell Line, Tumor (PMID 23954321)
- Fluorouracil promotes the reaction [Genistein results in decreased cell population proliferation], in HT29 Cells (PMID 15896711)
- Fluorouracil promotes the reaction [IFNA1 results in decreased cell population proliferation], in Hep G2 Cells (PMID 21474236)
- Fluorouracil promotes the reaction [mangostin results in decreased cell population proliferation], in Colon, Cell Line, Tumor (PMID 23954321)
- Fluorouracil promotes the reaction [Resveratrol results in decreased cell population proliferation], in Colon, Cell Line, Tumor (PMID 23954321)
- Fluorouracil promotes the reaction [Resveratrol results in decreased cell population proliferation], in HCT116 Cells (PMID 26310874)
- Fluorouracil promotes the reaction [Sirolimus results in decreased cell population proliferation], in Stomach, Cell Line, Tumor (PMID 19764996)
- Fluorouracil promotes the reaction [SM-1 compound results in decreased cell population proliferation], in HCT116 Cells (PMID 28599477)
- Fluorouracil promotes the reaction [SM-1 compound results in decreased cell population proliferation], in Colon, Cell Line, Tumor (PMID 28599477)
- Fluorouracil promotes the reaction [temsirolimus results in decreased cell population proliferation], in Stomach, Cell Line, Tumor (PMID 19764996)
- Fluorouracil results in decreased cell population proliferation, in Colon, Tumor Cells, Cultured (PMID 9359698)
- Fluorouracil results in decreased cell population proliferation, in Pancreatic Ducts, Cell Line, Tumor (PMID 19106745)
- Fluorouracil results in decreased cell population proliferation, in HT29 Cells (PMID 15986848, 17461445, 17461495)
- Fluorouracil results in decreased cell population proliferation, in Colon, Cell Line, Tumor (PMID 10611156, 17461495, 17541943)
- Fluorouracil results in decreased cell population proliferation, in Bone Marrow, Cell Line, Tumor (PMID 7579353)
- Fluorouracil results in decreased cell population proliferation, in Colon (PMID 11300326)
- Fluorouracil results in decreased cell population proliferation, in Cell Line, Tumor (PMID 15728126)
- Fluorouracil results in decreased cell population proliferation, in Liver, Cell Line, Tumor (PMID 16027087, 28651835)
- Fluorouracil results in decreased cell population proliferation, in Urinary Bladder, Cell Line, Tumor (PMID 12442003)
- Fluorouracil results in decreased cell population proliferation, in Stomach, Cell Line, Tumor (PMID 12884094, 19764996, 20188757)
- Fluorouracil results in decreased cell population proliferation, in Stomach, Tumor Cells, Cultured (PMID 12884094)
- Fluorouracil results in decreased cell population proliferation, in Hepatocytes, Cell Line, Tumor (PMID 15709199)
- Fluorouracil results in decreased cell population proliferation, in Larynx, Cell Line, Tumor (PMID 17207318)
- Fluorouracil results in decreased cell population proliferation, in Lung, Cell Line, Tumor (PMID 17219956, 21461573, 27163855)
- Fluorouracil results in decreased cell population proliferation, in Breast, Cell Line, Tumor (PMID 16546719, 17541943, 18575591)
- Fluorouracil results in decreased cell population proliferation, in HeLa Cells (PMID 21461573)
- Fluorouracil results in decreased cell population proliferation, in Hep G2 Cells (PMID 21474236, 25824412)
- Fluorouracil results in decreased cell population proliferation, in Caco-2 Cells (PMID 14673605, 24095863)
- Fluorouracil results in decreased cell population proliferation, in Retinal Pigment Epithelium, Cell Line (PMID 11831116, 19136700)
- Fluorouracil results in decreased cell population proliferation (PMID 12118325, 17699714)
- Fluorouracil results in decreased cell population proliferation, in Pancreas, Cell Line, Tumor (PMID 15534911)
- Fluorouracil results in decreased cell population proliferation, in Cornea, Epithelial Cells, Cell Line (PMID 19136700)
- Fluorouracil results in decreased cell population proliferation, in Conjunctiva, Epithelial Cells, Cell Line (PMID 19136700)
- Fluorouracil results in decreased cell population proliferation, in Pleural Cavity, Epithelium, Cell Line, Tumor (PMID 21079960)
- Fluorouracil results in decreased cell population proliferation, in HCT116 Cells (PMID 25824412, 26310874, 28599477)
- Fluorouracil results in decreased cell population proliferation, in MCF-7 Cells (PMID 25824412, 27163855)
- Fluorouracil results in decreased cell population proliferation, in Prostate, Cell Line, Tumor (PMID 25824412)
- Fluorouracil results in decreased cell population proliferation, in Neurons, Cell Line, Tumor (PMID 25824412)
- Fluorouracil results in decreased cell population proliferation, in Breast, Cell Line (PMID 27163855)
- Fluorouracil results in decreased cell population proliferation, in Intestine, Large, Cell Line, Tumor (PMID 25944804)
- Fluorouracil results in decreased cell population proliferation, in Brain, Cell Line, Tumor (PMID 17541943)
- Fluorouracil results in decreased cell population proliferation, in HL-60 Cells (PMID 17541943)
- Fluorouracil results in decreased cell population proliferation, in Stomach, Stem Cells (PMID 29917191)
- Fluorouracil results in decreased cell population proliferation, in Embryo, Mammalian, Stem Cells (PMID 31711903)
- Fluorouracil results in decreased cell population proliferation, in Neurons, Cell Line, Transformed (PMID 36318118)
- gimeracil promotes the reaction [Fluorouracil results in decreased cell population proliferation], in Pleural Cavity, Epithelium, Cell Line, Tumor (PMID 21079960)
- HIF1A inhibits the reaction [Fluorouracil results in decreased cell population proliferation], in Lung, Cell Line, Tumor (PMID 17219956)
- IFNA1 promotes the reaction [Fluorouracil results in decreased cell population proliferation], in Hep G2 Cells (PMID 21474236)
- mangostin promotes the reaction [Fluorouracil results in decreased cell population proliferation], in Colon, Cell Line, Tumor (PMID 23954321)
- Nicotine inhibits the reaction [Fluorouracil results in decreased cell population proliferation], in Caco-2 Cells (PMID 24095863)
- Nicotine inhibits the reaction [Fluorouracil results in decreased cell population proliferation], in Colon, Cell Line (PMID 24095863)
- piperine promotes the reaction [Fluorouracil results in decreased cell population proliferation], in HL-60 Cells (PMID 17541943)
- piperine promotes the reaction [Fluorouracil results in decreased cell population proliferation], in Breast, Cell Line, Tumor (PMID 17541943)
- piperlongumine promotes the reaction [Fluorouracil results in decreased cell population proliferation], in Colon, Cell Line, Tumor (PMID 17541943)
- piperlongumine promotes the reaction [Fluorouracil results in decreased cell population proliferation], in Brain, Cell Line, Tumor (PMID 17541943)
- piperlongumine promotes the reaction [Fluorouracil results in decreased cell population proliferation], in HL-60 Cells (PMID 17541943)
- piperlongumine promotes the reaction [Fluorouracil results in decreased cell population proliferation], in Breast, Cell Line, Tumor (PMID 17541943)
- [PTEN co-treated with Fluorouracil] results in decreased cell population proliferation, in Colon, Cell Line, Tumor (PMID 15534929)
- pyrrolidine dithiocarbamic acid promotes the reaction [Fluorouracil results in decreased cell population proliferation], in Colon, Tumor Cells, Cultured (PMID 9359698)
- pyrrolidine dithiocarbamic acid promotes the reaction [Fluorouracil results in decreased cell population proliferation], in Colon, Cell Line, Tumor (PMID 10611156)
- Resveratrol promotes the reaction [Fluorouracil results in decreased cell population proliferation], in Colon, Cell Line, Tumor (PMID 23954321)
- Resveratrol promotes the reaction [Fluorouracil results in decreased cell population proliferation], in HCT116 Cells (PMID 26310874)
- [[Resveratrol results in increased response to xenobiotic stimulus] which results in increased susceptibility to Fluorouracil] which results in decreased cell population proliferation, in HCT116 Cells (PMID 26310874)
- [[Resveratrol results in increased response to xenobiotic stimulus] which results in increased susceptibility to Fluorouracil] which results in decreased cell population proliferation, in Colon, Cell Line, Tumor (PMID 26310874)
- Rosiglitazone promotes the reaction [Fluorouracil results in decreased cell population proliferation], in HT29 Cells (PMID 17461445)
- Sirolimus promotes the reaction [Fluorouracil results in decreased cell population proliferation], in Colon, Cell Line, Tumor (PMID 18075305)
- Sirolimus promotes the reaction [Fluorouracil results in decreased cell population proliferation], in Stomach, Cell Line, Tumor (PMID 19764996)
- SM-1 compound promotes the reaction [Fluorouracil results in decreased cell population proliferation], in HCT116 Cells (PMID 28599477)
- SM-1 compound promotes the reaction [Fluorouracil results in decreased cell population proliferation], in Colon, Cell Line, Tumor (PMID 28599477)
- SMAD4 inhibits the reaction [[alpha-Tocopherol co-treated with Fluorouracil] results in decreased cell population proliferation], in Pancreas, Cell Line, Tumor (PMID 20562578)
- [temsirolimus co-treated with Fluorouracil] results in decreased cell population proliferation, in Mammary Glands, Human, Cell Line, Tumor (PMID 19706800)
- temsirolimus promotes the reaction [Fluorouracil results in decreased cell population proliferation], in Stomach, Cell Line, Tumor (PMID 19764996)
- TNF inhibits the reaction [Fluorouracil results in decreased cell population proliferation], in Colon, Cell Line, Tumor (PMID 9379509)
- TP53 promotes the reaction [Fluorouracil results in decreased cell population proliferation], in Pancreas, Cell Line, Tumor (PMID 15534911)
- Vitamin E promotes the reaction [Fluorouracil results in decreased cell population proliferation], in Colon, Tumor Cells, Cultured (PMID 9359698)
- Fluorouracil affects cellular calcium ion homeostasis, in Neurons, Cell Line, Tumor (PMID 34748853)
- [Fluorouracil affects cellular calcium ion homeostasis] which results in increased abundance of Calcium, in Neurons, Cell Line, Tumor (PMID 34748853)
- [27-hydroxycholesterol results in decreased susceptibility to Fluorouracil] inhibits the reaction [Fluorouracil results in decreased cellular metabolic process], in Hep G2 Cells (PMID 33880675)
- Cannabidiol promotes the reaction [Fluorouracil results in decreased cellular metabolic process], in Epithelial Cells, Cell Line, Tumor (PMID 33244087)
- CCAR1 protein affects the reaction [Fluorouracil results in decreased cellular metabolic process], in Breast, Cell Line, Tumor (PMID 32024692)
- cinobufagin affects the reaction [Fluorouracil results in decreased cellular metabolic process], in Hep G2 Cells (PMID 35427566)
- cinobufagin promotes the reaction [Fluorouracil results in decreased cellular metabolic process], in Liver, Cell Line, Tumor (PMID 35427566)
- ERBB2 mRNA alternative form affects the reaction [Fluorouracil results in decreased cellular metabolic process], in HCT116 Cells (PMID 36639866)
